Fibulin-2 deficiency attenuates angiotensin II-induced cardiac hypertrophy by reducing transforming growth factorB signalling
Fibulin-2 deficiency attenuates angiotensin II-induced cardiac hypertrophy by reducing transforming growth factor-β signalling. Hangxiang ZHANG, et al. Clin Sci (Lond). ;126(4):275-288. PMC4075193, Figure 9

AngII directly induces multiple ECM protein synthesis including fibulin-2 and TGF-β. We postulate that the increased fibulin-2 in the ECM stimulates TGF-β activation, by which TGF-β is further up-regulated in an autocrine fashion. The additional TGF-β-mediated effects, cardiac hypertrophy and increased ECM protein synthesis are only seen in WT mice. Thus fibulin-2 is necessary in activating endogenous TGF-β in the ECM.

Candidate Homo sapiens genes, from OCR of the figure and alias matching: TGFB3, TGFB1, TGFB2, TGFBR3, NR2C2, MAPK13, TGFBR1, MAPK11, MAPK14, MAPK12, TGFBR2
